Organism: Homo sapiens
Location: Cell membrane; Multi-pass membrane protein; Multi-pass membrane protein; Cell junction; synapse; postsynaptic cell membrane
General function: Involved in ion transport
Specific function: GABA, the major inhibitory neurotransmitter in the vertebrate brain, mediates neuronal inhibition by binding to the GABA/benzodiazepine receptor and opening an integral chloride channel
Domains: Neur_chan_LBD (PF02931), Neur_chan_memb (PF02932)

## Associated metabolites
Chloride ion; Zolpidem; gamma-Aminobutyric acid; Topiramate; Ethanol (PMID 17139284, 17016423, 17591544, 11752352, 21262851, 12921221); Lorazepam (PMID 20138190, 11752090, 18384456); Ethchlorvynol (PMID 17139284, 17016423, 1585214, 2005589, 10932303, 11752352); Enflurane (PMID 17139284, 17016423, 20097266); Temazepam (PMID 18384456, 20138190); Butabarbital (PMID 14579514, 10209232, 10487207, 11264449, 11752352, 17139284, 17016423); Butalbital (PMID 14579514, 10209232, 10487207, 11264449, 11279945, 11752352, 17139284, 17016423); Etomidate (PMID 17139284, 17016423, 19809285, 19741491, 11752352); Talbutal (PMID 14579514, 10209232, 10487207, 11264449, 11752352, 17139284, 17016423); Pentobarbital (PMID 11744750, 14579514, 10209232, 10487207, 11264449, 11605100, 16866778, 15240758, 11752352, 17139284, 17016423); Clobazam (PMID 11752090, 18384456, 11752352); Meprobamate (PMID 9067327, 19244096, 11752352); Alpha-hydroxyalprazolam (PMID 18384456); Secobarbital (PMID 14579514, 10209232, 11264449, 10487207, 2850060, 2906155, 3006661, 11752352, 17139284, 17016423); Metharbital (PMID 14579514, 10209232, 11264449, 10487207, 11752352, 17139284, 17016423); Methohexital (PMID 17139284, 17016423, 9014160, 11752352); Chlordiazepoxide (PMID 17016423, 20457185, 19031072); Amoxapine (PMID 9589848); Adinazolam (PMID 6320036, 6148400); Thiopental (PMID 14579514, 10209232, 11264449, 10487207, 18619475); Clorazepate (PMID 17016423, 11752090, 18384456); Midazolam (PMID 11752090, 18384456); Flurazepam (PMID 11752090, 18384456); Isoflurane (PMID 17139284, 17016423, 20826568, 20097266); Primidone (PMID 14579514, 10209232, 11264449, 10487207, 11752352, 17139284, 17016423); Halazepam (PMID 17139284, 17016423, 6738302, 2867566, 11752352); Progabide (PMID 17139284, 17016423, 9443561, 7831422, 2985405); Oxazepam (PMID 11752090, 18384456); Methylphenobarbital (PMID 14579514, 10209232, 11264449, 10487207, 11752352, 17139284, 17016423, 21194017, 20692323); Triazolam (PMID 11752090, 18384456); Zaleplon (PMID 17139284, 17016423, 12404558, 15783240, 10515302, 12608888); Methoxyflurane (PMID 17139284, 17016423, 2459308, 2845216, 10683198, 11752352); Clonazepam (PMID 11752090, 18384456); Methyprylon (PMID 17139284, 17016423, 1352660, 11752352); Thiamylal (PMID 17139284, 17016423, 11900777, 14579514, 10209232, 11264449, 10487207, 18619475); Trifluoroacetic acid (PMID 17139284, 17016423); Desflurane (PMID 17139284, 17016423, 20097266); Zopiclone (PMID 19942638, 18973287, 15291009, 6135616, 20303942); Flumazenil (PMID 17139284, 17016423, 19907641, 19411525, 17306436, 18175099, 18788841, 17368613, 11752352, 17974564, 11864636); Estazolam (PMID 639854, 2889803); Sevoflurane (PMID 17139284, 17016423); Amobarbital (PMID 14579514, 10209232, 10487207, 11264449, 11752352); Aprobarbital (PMID 14579514, 10209232, 11264449, 10487207); Butethal (PMID 14579514, 10209232, 11264449, 10487207, 17139284, 17016423, 11752352); Heptabarbital (PMID 14579514, 10209232, 11264449, 10487207); 3'-Hydroxyhexobarbital (PMID 14579514, 10209232, 11264449, 10487207, 10360871, 11752352, 17139284, 17016423); Glutethimide (PMID 6318143); Bromazepam (PMID 18384456); Clotiazepam (PMID 18604239, 18855614); Fludiazepam (PMID 2857046); Ketazolam (PMID 2874815, 11752090, 18384456, 15009644); Prazepam (PMID 17139284, 17016423, 9145922, 11752352); Quazepam (PMID 17139284, 17016423, 3017690, 2892106, 11752352); Cinolazepam (PMID 9145922); Nitrazepam (PMID 11752090, 18384456, 10877119, 18603831, 11752352)

## Gene Ontology
Component: cell part; postsynaptic membrane; membrane; membrane part; intrinsic to membrane; integral to membrane
Function: molecular transducer activity; gaba-a receptor activity; gaba receptor activity; extracellular ligand-gated ion channel activity; ligand-gated ion channel activity; ion channel activity; ion transmembrane transporter activity; substrate-specific transmembrane transporter activity; transmembrane transporter activity; transmembrane receptor activity; receptor activity; transporter activity; signal transducer activity
Process: g-protein coupled receptor protein signaling pathway; ion transport; anion transport; inorganic anion transport; cell surface receptor linked signaling pathway; signaling pathway; signaling; transport; establishment of localization; gamma-aminobutyric acid signaling pathway; chloride transport

## References
PMID 15489334, PMID 2465923, PMID 2847710, PMID 11992121, PMID 16718694

Protein: Gamma-aminobutyric acid receptor subunit alpha-1 (gene GABRA1, UniProt P14867, HMDBP08198, locus 5q34-q35); also called GABA(A) receptor subunit alpha-1